Regulated entity: PDX1
Type: protein
Organism: Homo sapiens
Identifier: P52945
Protein name: Pancreas/duodenum homeobox protein 1

Curated causal relations that act on it:
MAFA (Transcription factor MafA) increases the expression of PDX1 by transcriptional regulation (indirect).
  Evidence (PMID 17149590; Homo sapiens): the expression of important beta cell genes, e.g. those encoding solute carrier family 2 (facilitated glucose transporter), member 2 (formerly known as GLUT2), pancreatic and duodenal homeobox factor 1 (PDX1), NK6 transcription factor-related, locus 1 (NKX6-1), glucagon-like peptide 1 receptor (GLP1R), prohormone convertase 1/3 (PCSK1) and pyruvate carboxylase (PC), was regulated positively by MAFA and negatively by DN-MAFA.

XRCC5 (DNA repair protein Ku80) destabilizes PDX1 by binding.
  Evidence (PMID 16166097; Mus musculus, MIN-6 cell): The interaction of PDX-1 with Ku subunits and its phosphorylation on threonine 11 by the DNA-PK appear to be implicated in its degradation by the proteosome.

GSK3B (Glycogen synthase kinase-3 beta) down-regulates the quantity of PDX1 by phosphorylation at Ser268 (LPPGLSAsPQPSSVA), Ser272 (LSASPQPsSVAPRRP), Ser61 (LGALEQGsPPDISPY), Ser66 (QGSPPDIsPYEVPPL).
  Evidence (PMID 19833727; Mus musculus, MIN-6 cell): We show that glucose levels modulate PDX1 protein phosphorylation at a novel C-terminal GSK3 consensus that maps to serines 268 and 272. A decrease in glucose levels triggers increased turnover of the PDX1 protein in a GSK3-dependent manner, such that PDX1 phosphomutants are refractory to the destabilizing effect of low glucose
  Evidence (PMID 16407209; Mus musculus, pancreatic beta cell, MIN-6 cell): Here we show that a minor portion of IPF1/PDX1 is phosphorylated on serine 61 and/or serine 66 in pancreatic beta-cells. This phosphorylated form of IPF1/PDX1 preferentially accumulates following proteasome inhibition, an effect that is prevented by inhibition of glycogen synthase kinase 3 (GSK3) activity.

PRKDC (DNA-dependent protein kinase catalytic subunit) destabilizes PDX1 by phosphorylation at Thr11 (EEQYYAAtQLYKDPC).
  Evidence (PMID 16166097; Mus musculus): The interaction of PDX-1 with Ku subunits and its phosphorylation on threonine 11 by the DNA-PK appear to be implicated in its degradation by the proteosome.

STK4 (Serine/threonine-protein kinase 4) down-regulates the activity of PDX1 by phosphorylation at Thr11 (EEQYYAAtQLYKDPC).
  Evidence (PMID 24633305; Homo sapiens): MST1 directly phosphorylated PDX1 at Thr11, resulting in its ubiquitination, degradation and impaired insulin secretion. Thus, kinase activity is required for MST1 induced PDX1 degradation.

SPOP (Speckle-type POZ protein) down-regulates the quantity of PDX1 by ubiquitination.
  Evidence (PMID 20811152; Mus musculus, pancreatic beta cell): Pdx1 C terminus-interacting factor-1 (Pcif1, also known as SPOP) is a nuclear protein that inhibits Pdx1 transactivation. Here, we show that Pcif1 targets Pdx1 for ubiquitination and proteasomal degradation.

HIPK2 (Homeodomain-interacting protein kinase 2) acts, with unknown effect, on PDX1 by phosphorylation at Ser268 (LPPGLSAsPQPSSVA).
  Evidence (PMID 20637728; Mus musculus, pancreatic beta cell, MIN-6 cell): Our results suggest that HIPK2-mediated phosphorylation of PDX1 at Ser-269 might be a regulatory mechanism connecting signals generated by changes in extracellular glucose concentration to downstream effectors via changes in subnuclear localization of PDX1, thereby influencing islet cell differentiation and function